15,16-Dihydrobiliverdin (cpd08441) in ModelSEED biochemistry

formula C33H34N4O6, charge -2, mass 582.0; SMILES C=CC1=C(C)[C@@H](CC2=N/C(=C\c3[nH]c(/C=C4\NC(=O)C(C)=C4C=C)c(C)c3CCC(=O)[O-])C(CCC(=O)[O-])=C2C)NC1=O; InChIKey ZQHDSLZHMAUUQK-ZTYGKHTCSA-L

Synonyms: 15,16-Dihydrobiliverdin IXalpha; 15,16-Dihydrobiliverdin ixa; 15,16-dihydrobiliverdin dianion; 8,12-bis(2-carboxylatoethyl)-3,18-ethenyl-2,7,13,17-tetramethyl-15,16-dihydrobilin-1,19(21H,24H)-dione

KEGG C11630; MetaCyc 1516-DIHYDROBILIVERDIN; ChEBI 57899

Formed in:
- 2 H+ + Biliverdin + Reducedferredoxin <=> 15,16-Dihydrobiliverdin + Oxidizedferredoxin (rxn06981, EC 1.3.7.2)
- (3Z)-Phycoerythrobilin + Oxidized-ferredoxins <=> 2 H+ + 15,16-Dihydrobiliverdin + Reduced-ferredoxins (rxn17228, EC 1.3.7.3)
- (3Z)-Phycoerythrobilin + 2 Oxidized-ferredoxins <=> 2 H+ + 15,16-Dihydrobiliverdin + 2 Reduced-ferredoxins (rxn43510, EC 1.3.7.3)
- (3Z)-phycoerythrobilin + oxidized 2[4Fe-4S]-[ferredoxin] <=> 2 H+ + 15,16-Dihydrobiliverdin + reduced 2[4Fe-4S]-[ferredoxin] (rxn49452)
Consumed in:
- 2 H+ + 15,16-Dihydrobiliverdin + Reducedferredoxin <=> (3Z)-Phycoerythrobilin + Oxidizedferredoxin (rxn06982, EC 1.3.7.3)
- 15,16-Dihydrobiliverdin <=> Biliverdin + Reduced-ferredoxins (rxn17227, EC 1.3.7.2)
- 15,16-Dihydrobiliverdin + MONOMER-11892 <=> Biliverdin + Reduced-ferredoxins (rxn27485, EC 1.3.7.2)
- 15,16-Dihydrobiliverdin + 2 Oxidized-ferredoxins <=> 2 H+ + Biliverdin + 2 Reduced-ferredoxins (rxn44868, EC 1.3.7.2)
- 15,16-Dihydrobiliverdin + oxidized 2[4Fe-4S]-[ferredoxin] <=> 2 H+ + Biliverdin + reduced 2[4Fe-4S]-[ferredoxin] (rxn48603)